unstable precolibactin intermediate (cpd46205) in ModelSEED biochemistry

formula C37H51N9O10S2, charge 2, mass 846.992; SMILES C[C@H]([NH3+])CCC(=O)CC(=O)[N-]C1(C(=O)CC(=O)NCc2nc(C(=O)[C@H]([NH3+])c3nc(C(=O)CNC(=O)CC(=O)C4(NC(=O)CC(=O)CC[C@H](C)[NH3+])CC4)cs3)cs2)CC1; InChIKey DQGPZVNNPKFERD-SHROTLKGSA-P

MetaCyc CPD-22758

Formed in:
- 2 H2O + precolibactin 1491 => unstable precolibactin intermediate + 2 N-myristoyl-D-asparagine (rxn59134)
Consumed in:
- unstable precolibactin intermediate => 4 H2O + 2 H+ + precolibactin 16a (rxn60134)